# ARHGEF2
Type: protein
Organism: Homo sapiens
Identifier: Q92974
Protein name: Rho guanine nucleotide exchange factor 2

Curated causal relations that act on it:
- PPP1R9A (Neurabin-1) up-regulates the activity of ARHGEF2 by binding.
  Evidence (PMID 15996550; Mus musculus, Neuro-2a cell): The Rho Family GEF Lfc Interacts with Neurabin and Spinophilin. Neurabin and spinophilin are homologous protein phosphatase 1 and actin binding proteins that regulate dendritic spine function. The results obtained in the present study suggest a mechanism by which neurabin or spinophilin contributes to the organization of the F-actin cytoskeleton in dendritic spines, and in turn to the regulation of spine morphology, via the activity-dependent recruitment of the Rho-specific GEF Lfc
- PPP1R9B (Neurabin-2) up-regulates the activity of ARHGEF2 by binding.
  Evidence (PMID 15996550; Mus musculus, Neuro-2a cell): The Rho Family GEF Lfc Interacts with Neurabin and Spinophilin. Neurabin and spinophilin are homologous protein phosphatase 1 and actin binding proteins that regulate dendritic spine function. The results obtained in the present study suggest a mechanism by which neurabin or spinophilin contributes to the organization of the F-actin cytoskeleton in dendritic spines, and in turn to the regulation of spine morphology, via the activity-dependent recruitment of the Rho-specific GEF Lfc
- CAMK1 (Calcium/calmodulin-dependent protein kinase type 1) up-regulates the activity of ARHGEF2 by phosphorylation at Thr103 (AALLKNNtALQSVSL).
  Evidence (PMID 28652571; Homo sapiens): In this study, we found that CaMKI phosphorylated GEF-H1 at Thr103, which is located close to the C1 domain.
- ERK1/2 (protein family: MAPK3, MAPK1) up-regulates ARHGEF2 by phosphorylation.
  Evidence (PMID 18211802; Homo sapiens, HeLa cell; inferred from 70% family members): Activates rhoa and as a result regulates actin assembly.
- Gbeta (protein family: GNB5, GNB3, GNB1, GNB2, GNB4) up-regulates ARHGEF2 by phosphorylation.
  Evidence (PMID 18211802; Homo sapiens, HeLa cell; inferred from 70% family members): Activates rhoa and as a result regulates actin assembly.
- MAPK1 (Mitogen-activated protein kinase 1) up-regulates ARHGEF2 by phosphorylation at Thr679 (PGVELLLtPREPALP).
  Evidence (PMID 19261619; Homo sapiens, kidney): Importantly tnf-alpha enhanced the erk pathway-dependent phosphorylation of thr-678 of gef-h1 that was key for activation.
- MAPK3 (Mitogen-activated protein kinase 3) up-regulates ARHGEF2 by phosphorylation at Thr679 (PGVELLLtPREPALP).
  Evidence (PMID 18211802; Homo sapiens, HeLa cell): Activates rhoa and as a result regulates actin assembly.
- MARK3 (MAP/microtubule affinity-regulating kinase 3) up-regulates the activity of ARHGEF2 by phosphorylation at Ser151 (LSLAKSVsTTNIAGH).
  Evidence (PMID 29089450; Homo sapiens, HEK-293T cell): Rho-Rac guanine nucleotide exchange factor 2 (ARHGEF2), which activates Ras homolog family member A (RHOA), is anchored to the microtubule network and sequestered in an inhibited state through binding to dynein light chain Tctex-1 type 1 (DYNLT1). We showed in mammalian cells that liver kinase B1 (LKB1) activated the microtubule affinity-regulating kinase 3 (MARK3), which in turn phosphorylated ARHGEF2 at Ser151 This modification disrupted the interaction between ARHGEF2 and DYNLT1 by generating a 14-3-3 binding site in ARHGEF2, thus causing ARHGEF2 to dissociate from microtubules.
- NEK9 (Serine/threonine-protein kinase Nek9) up-regulates the activity of ARHGEF2 by phosphorylation.
  Evidence (PMID 33500736; Homo sapiens): The phosphorylation of ARHGEF2 by NEK9 is the key step of this process.
- SRC (Proto-oncogene tyrosine-protein kinase Src) up-regulates the activity of ARHGEF2 by phosphorylation at Tyr198 (IDEAEVIySELMSDF).
  Evidence (PMID 31420453; Homo sapiens, HEK-293T cell): Src activates GEF-H1.
- DYNLT1 (Dynein light chain Tctex-type 1) down-regulates the activity of ARHGEF2 by binding.
  Evidence (PMID 29089450; Homo sapiens, HEK-293T cell): Rho-Rac guanine nucleotide exchange factor 2 (ARHGEF2), which activates Ras homolog family member A (RHOA), is anchored to the microtubule network and sequestered in an inhibited state through binding to dynein light chain Tctex-1 type 1 (DYNLT1). We showed in mammalian cells that liver kinase B1 (LKB1) activated the microtubule affinity-regulating kinase 3 (MARK3), which in turn phosphorylated ARHGEF2 at Ser151 This modification disrupted the interaction between ARHGEF2 and DYNLT1 by generating a 14-3-3 binding site in ARHGEF2, thus causing ARHGEF2 to dissociate from microtubules.
- AURKA (Aurora kinase A) down-regulates the activity of ARHGEF2 by phosphorylation at Ser960 (SRLSPPHsPRDFTRM).
  Evidence (PMID 17488622; Homo sapiens, HeLa cell): The mitotic kinases Aurora A/B and Cdk1/Cyclin B phosphorylate GEF-H1, thereby inhibiting GEF-H1 catalytic activity.
- AURKB (Aurora kinase B) down-regulates the activity of ARHGEF2 by phosphorylation at Ser960 (SRLSPPHsPRDFTRM).
  Evidence (PMID 17488622; Homo sapiens, HeLa cell): The mitotic kinases Aurora A/B and Cdk1/Cyclin B phosphorylate GEF-H1, thereby inhibiting GEF-H1 catalytic activity.
- CyclinB/CDK1 (complex: CDK1, CCNB1) down-regulates the activity of ARHGEF2 by phosphorylation at Ser960 (SRLSPPHsPRDFTRM).
  Evidence (PMID 17488622; Homo sapiens, HeLa cell): The mitotic kinases Aurora A/B and Cdk1/Cyclin B phosphorylate GEF-H1, thereby inhibiting GEF-H1 catalytic activity.
- MARK2 (Serine/threonine-protein kinase MARK2) down-regulates ARHGEF2 by phosphorylation at Ser960 (SRLSPPHsPRDFTRM), Ser886 (PVDPRRRsLPAGDAL).
  Evidence (PMID 22072711; Homo sapiens; The effect has been demonstrated using Q92974-2): We also show that par1b-induced serine 885/serine 959 phosphorylation inhibits rhoa-specific gef activity of gef-h1. As a consequence, gef-h1 phosphorylated on both of the serine residues loses the ability to stimulate rhoa and thereby fails to induce rhoa-dependent stress fiber formation
- PAK1 (Serine/threonine-protein kinase PAK 1) down-regulates ARHGEF2 by phosphorylation at Ser886 (PVDPRRRsLPAGDAL).
  Evidence (PMID 19667072; Homo sapiens): We identify gef-h1 as a binding target and substrate for p21-activated kinase 1 (pak1), we show that phosphorylation of gef-h1 at ser(885) by pak1 induces 14-3-3 binding to the exchange factor and relocation of 14-3-3 to microtubules.
- PAK4 (Serine/threonine-protein kinase PAK 4) down-regulates the activity of ARHGEF2 by phosphorylation.
  Evidence (PMID 23125951; Homo sapiens): PAK4 specifically phosphorylates GefH1, and this is thought to inhibit its ability to activate Rho, consequently inhibiting stress fiber formation.
- PKN1 (Serine/threonine-protein kinase N1) down-regulates ARHGEF2 by phosphorylation at Ser886 (PVDPRRRsLPAGDAL).
  Evidence (PMID 14970201; Homo sapiens): Here we identify a region in the carboxyl terminus of gef-h1 that is important for suppression of its guanine nucleotide exchange activity by microtubules. This portion of the protein includes a coiled-coil motif, a proline-rich motif that may interact with src homology 3 domain-containing proteins, and a potential binding site for 14-3-3 proteins. We show that phosphorylation of gef-h1 at ser(885) by pak1 induces 14-3-3 binding to the exchange factor and relocation of 14-3-3 to microtubules.